RELB (RELB proto-oncogene, NF-kB subunit)
Homo sapiens, CollecTRI

Content: signed transcription factor to target gene interactions collected from curated and text-mined resources

Activated targets (28):
- IL12B (interleukin 12B): CytReg; PMID 12820969, 19122653
- CCL20 (C-C motif chemokine ligand 20): CytReg; PMID 19303953
- CXCL13 (C-X-C motif chemokine ligand 13): CytReg, ExTRI; PMID 15470505, 17900530, 20460684
- ABCB1 (ATP binding cassette subfamily B member 1): TFactS; PMID 12527911
- CXCL2 (C-X-C motif chemokine ligand 2): TFactS
- CCL5 (C-C motif chemokine ligand 5): CytReg; PMID 12820969
- BCL2 (BCL2 apoptosis regulator): GEREDB; PMID 19373868, 19433448
- CD40 (CD40 molecule): GEREDB, TRRUST; PMID 11027342, 12530984
- CCL1 (C-C motif chemokine ligand 1): CytReg; PMID 17900530
- IL1B (interleukin 1 beta): CytReg, ExTRI, GEREDB, NTNU curated; PMID 10523657, 19122653, 19690169, 21078560
- CCL17 (C-C motif chemokine ligand 17): CytReg; PMID 19122653
- CDKN1A (cyclin dependent kinase inhibitor 1A): ExTRI, NTNU curated; PMID 11753650, 22777360
- TNFSF13B (TNF superfamily member 13b): CytReg; PMID 17900530
- TP53 (tumor protein p53): ExTRI, NTNU curated; PMID 22777360
- IFNL3 (interferon lambda 3): CytReg; PMID 17785777
- CCL21 (C-C motif chemokine ligand 21): CytReg, TRRUST; PMID 15470505, 20953353
- BECN1 (beclin 1): ExTRI, NTNU curated; PMID 24316970
- TNF (tumor necrosis factor): CytReg, ExTRI, GEREDB, NTNU curated; PMID 10523657, 15470505, 16997280, 17082635, 17646159, 19158276, 20686703, 21245135, 21562054, 7624137, 9164938
- PIGR (polymeric immunoglobulin receptor): TRRUST; PMID 15265917
- CCND1 (cyclin D1): ExTRI, NTNU curated; PMID 16260626
- MYB (MYB proto-oncogene, transcription factor): TFactS; PMID 10602492
- CCL19 (C-C motif chemokine ligand 19): CytReg, GEREDB, TRRUST; PMID 12820969, 15470505, 17182562, 19655301, 20953353
- MYC (MYC proto-oncogene, bHLH transcription factor): ExTRI, NTNU curated; PMID 16260626
- CXCL8 (C-X-C motif chemokine ligand 8): ExTRI, NTNU curated; PMID 17823304
- CSF2 (colony stimulating factor 2): ExTRI, NTNU curated; PMID 21071440
- IL32 (interleukin 32): CytReg; PMID 20889550
- BIRC3 (baculoviral IAP repeat containing 3): ExTRI, NTNU curated; PMID 16982744
- SOD2 (superoxide dismutase 2): GEREDB; PMID 20649549

Repressed targets (4):
- IFNL1 (interferon lambda 1): CytReg; PMID 17785777
- ESR1 (estrogen receptor 1): ExTRI, GEREDB; PMID 17369819, 19433448
- CCL22 (C-C motif chemokine ligand 22): CytReg; PMID 12820969, 19122653
- IL6 (interleukin 6): CytReg, ExTRI; PMID 19687301, 23874122

Targets with no sign in the literature, counted as activated by default (28):
- AHR (aryl hydrocarbon receptor): GEREDB; PMID 17823304
- AQP2 (aquaporin 2): ExTRI; PMID 18703515
- AR (androgen receptor): ExTRI; PMID 17082635
- BCL10 (BCL10 immune signaling adaptor): ExTRI; PMID 22579587
- BCL2L1 (BCL2 like 1): ExTRI; PMID 11992002
- CBX5 (chromobox 5): ExTRI; PMID 19020113
- CD80 (CD80 molecule): GEREDB; PMID 17442929
- CD86 (CD86 molecule): GEREDB; PMID 17442929
- CD8A (CD8 subunit alpha): ExTRI; PMID 9881974
- CFLAR (CASP8 and FADD like apoptosis regulator): ExTRI; PMID 17299038
- CHUK (component of inhibitor of nuclear factor kappa B kinase complex): ExTRI; PMID 16902410
- CLPP (caseinolytic mitochondrial matrix peptidase proteolytic subunit): ExTRI; PMID 20105222
- CLPX (caseinolytic mitochondrial matrix peptidase chaperone subunit X): ExTRI; PMID 20105222
- CRH (corticotropin releasing hormone): ExTRI; PMID 22734038, 23239753
- CXCL12 (C-X-C motif chemokine ligand 12): CytReg, GEREDB; PMID 15470505, 20923761
- EHMT2 (euchromatic histone lysine methyltransferase 2): ExTRI; PMID 19690169
- ENPP2 (ectonucleotide pyrophosphatase/phosphodiesterase 2): ExTRI, NTNU curated; PMID 22880094
- HES1 (hes family bHLH transcription factor 1): ExTRI; PMID 24892805
- HP (haptoglobin): ExTRI; PMID 19690169
- IFNB1 (interferon beta 1): CytReg, ExTRI; PMID 15699120, 22065573, 24656046
- IL1A (interleukin 1 alpha): ExTRI; PMID 10523657
- IL21 (interleukin 21): CytReg; PMID 19617351
- RAC3 (Rac family small GTPase 3): ExTRI; PMID 16551621
- RELB (RELB proto-oncogene, NF-kB subunit): ExTRI; PMID 16551621
- RPS3 (ribosomal protein S3): ExTRI; PMID 19706790
- SKP2 (S-phase kinase associated protein 2): ExTRI, NTNU curated; PMID 16902410
- SRC (SRC proto-oncogene, non-receptor tyrosine kinase): ExTRI; PMID 10227387
- TRAF3 (TNF receptor associated factor 3): ExTRI; PMID 24316970
